Causal activity model. Organism: Homo sapiens.

1. hormone activity, enabled by GCG [PMID 9287038]
   input: GCGR [PMID 9287038]
   occurs in: extracellular region [PMID 9287038]
   part of: positive regulation of gluconeogenesis [GO_REF:0000024]
   directly positively regulates (+) step 2 (GCGR glucagon receptor activity) [PMID 9287038]
2. glucagon receptor activity, enabled by GCGR [PMID 32193322, PMID 9287038]
   input: GNAS [PMID 32193322]
   occurs in: plasma membrane (part of hepatocyte) [PMID 9287038]
   part of: positive regulation of gluconeogenesis [PMID 35767325]
   directly positively regulates (+) step 3 (GNAS adenylate cyclase activator activity) [PMID 32193322]
3. adenylate cyclase activator activity, enabled by GNAS [PMID 17110384]
   input: ADCY6 [PMID 17110384]
   occurs in: plasma membrane (part of hepatocyte) [GO_REF:0000052]
   part of: positive regulation of gluconeogenesis [GO_REF:0000024]
   directly positively regulates (+) step 4 (ADCY6 adenylate cyclase activity) [PMID 17110384]
4. adenylate cyclase activity, enabled by ADCY6 [PMID 17110384]
   occurs in: plasma membrane (part of hepatocyte) [GO_REF:0000033]
   output: 3',5'-cyclic AMP [PMID 17110384]
   part of: positive regulation of gluconeogenesis [GO_REF:0000024]
5. cAMP-dependent protein kinase activity, enabled by PRKACA [PMID 21812984]
   input: CREB1 [GO_REF:0000024]
   occurs in: nucleus (part of hepatocyte) [PMID 21085490]
   part of: positive regulation of gluconeogenesis [GO_REF:0000024]
   small-molecule activator (+): 3',5'-cyclic AMP
   directly positively regulates (+) step 7 (CREB1 DNA-binding transcription activator activity, RNA polymerase II-specific) [GO_REF:0000024]
6. transcription coactivator activity, enabled by CRTC2 [GO_REF:0000024, GO_REF:0000033]
   input: CREB1 [GO_REF:0000024]
   occurs in: nucleus (part of hepatocyte) [GO_REF:0000033]
   part of: positive regulation of gluconeogenesis [GO_REF:0000024]
   directly positively regulates (+) step 7 (CREB1 DNA-binding transcription activator activity, RNA polymerase II-specific) [GO_REF:0000024]
7. DNA-binding transcription activator activity, RNA polymerase II-specific, enabled by CREB1 [PMID 11522779]
   input: G6PC1 [GO_REF:0000024]; PCK1 [GO_REF:0000024]
   occurs in: nucleus (part of hepatocyte) [PMID 11522779]
   part of: positive regulation of gluconeogenesis [GO_REF:0000024]
   indirectly positively regulates (+) step 9 (PCK1 phosphoenolpyruvate carboxykinase (GTP) activity) [PMID 11522779]; step 8 (G6PC1 glucose-6-phosphatase activity) [GO_REF:0000024]
8. glucose-6-phosphatase activity, enabled by G6PC1 [PMID 8211187]
   occurs in: endoplasmic reticulum membrane (part of hepatocyte) [PMID 10318794]
   part of: gluconeogenesis [PMID 8211187]
9. phosphoenolpyruvate carboxykinase (GTP) activity, enabled by PCK1 [PMID 30193097]
   occurs in: cytosol (part of hepatocyte) [PMID 32322062]
   part of: gluconeogenesis [PMID 30193097]

Gene products: ADCY6, CREB1, CRTC2, G6PC1, GCG, GCGR, GNAS, PCK1, PRKACA

Model: Positive regulation of gluconeogenesis by glucagon/GCGR (Human)
2026-10-13: upstream units (glucagon, GCGR, GNAS, ADCY6, PKA) moved from part_of GO:0007189 to part_of GO:0045722 'positive regulation of gluconeogenesis' (curator choice; one BP per activity, matching CRTC2/CREB1). Evidence (abstracts only): glucagon ISS MGI:95674 (PMID:24051374 MGI IDA; PMID:20592160 glucagon loss reduces hepatic glucose production). GCGR IDA PMID:35767325 (glucagon/GCGR induces PCK1 in Huh-7-Lunet cells with epitope-tagged GCGR, and PCK1/PGC1a/G6PC in primary hepatocytes via endogenous GCGR; receptor and hepatocyte species not stated in abstract - check full text) + ISS MGI:99572 (PMID:12552113 Gcgr-/- lower blood glucose). GNAS ISS MGI:95777 (PMID:16239968 liver-specific Gsa KO: low hepatic gluconeogenic enzyme expression when fed; fasting glucose normal). ADCY6 ISS MGI:87917 (PMID:31918924, INDIRECT: Purb raises Adcy6 transcription and glucagon-driven glucose production; no direct Adcy6 loss-of-function). PKA ISS MGI:97592 (PMID:23292513 MGI IDA: metformin lowers cAMP/PKA and blocks glucagon-dependent glucose output in mouse hepatocytes; pharmacological).
Built by claude4go with curator 2026-10-13 as the glucagon counterpart of gomodel:6ab067da00006950 (OXM/GCGR). Same hepatocyte cascade (GCGR -> Gs -> ADCY6 -> cAMP -> PKA -> CREB1/CRTC2 -> PCK1, G6PC1); only the ligand unit differs. Mostly abstract-level evidence; full texts not read.
GNAS->ADCY6: human ADCY6 activated by Galpha-s in vitro (PMID:17110384, abstract; Gs species not stated) -> IC. ADCY6 choice for hepatocyte: mouse glucagon/ADCY6/cAMP/PKA/CREB pathway in hepatocytes (PMID:31918924).
Glucagon->GCGR: glucagon peptide UniProtKB:P01275-PRO_0000011256 (aa 53-81). IDA PMID:9287038 (human GCGR expressed in CHO cells; glucagon binding, cAMP accumulation and Ca2+ mobilization; abstract). Glucagon species not stated in the abstract, but the peptide is identical in human, rat and mouse. GCGR part_of hepatocyte now cites PMID:31918924 (mouse glucagon/GCGR/PKA pathway in hepatocytes) instead of the OXM paper used in the OXM model.
PKA->CREB1 Ser133: PMID:2573431 (rat PC12) -> ISS RGD. CRTC2: mouse TORC2 regulates fasting gluconeogenic CREB transcription (PMID:16148943) -> ISS MGI. CREB1->PCK1/G6PC1: mouse CREB mutants reduce gluconeogenic gene expression (PMID:11557984) -> ISS MGI; note that in that study CREB acts largely via PGC-1 (not modelled). Not modelled: PKA-SIK2 control of CRTC2, CBP/p300, PGC-1alpha.